Reaction: N-acetylneuraminate (MNXM1106046) + 4-nitrophenol (MNXM526) = p-Nitrophenyl-alpha-D-N-acetylneuraminic acid (MNXM168789) + H2O (WATER)
Not balanced or not checked.
Compounds:
- N-acetylneuraminate (MNXM1106046; chebi:35418), C11H18NO9, charge -1, SMILES CC(=O)N[C@H]1[C@H]([C@H](O)[C@H](O)CO)OC(O)(C(=O)[O-])C[C@@H]1O
- 4-nitrophenol (MNXM526; chebi:57917), C6H4NO3, charge -1, SMILES O=[N+]([O-])C1=CC=C([O-])C=C1
- p-Nitrophenyl-alpha-D-N-acetylneuraminic acid (MNXM168789; sabiorkM:28396)
- H2O (WATER; mnx:WATER), H2O, charge 0, SMILES [H]O[H]

The same reaction in each source database:
- SABIO-RK: H2O + p-Nitrophenyl-alpha-D-N-acetylneuraminic acid = N-Acetylneuraminate + p-Nitrophenol

Names: exo-alpha-sialidase
EC numbers: 3.2.1.18 (exo-alpha-sialidase)
Source identifiers: SABIO-RK 13120
MetaNetX MNXR131767
